Organism: Mus musculus
Assembly: Heterodimer

Components:
- Ccna2 (Cyclin-A2, UniProt P51943), 1 copy
- Cdk2 (Cyclin-dependent kinase 2, UniProt P97377), 1 copy

EC: 2.7.11.22
Evidence: physical interaction evidence used in manual assertion (ECO:0000353); intact:EBI-2409805

Complex: Cyclin A2-CDK2 complex
Complex Portal accession: CPX-2066

Required in G1 phase of cell cycle. Complex formation enables substrate binding to the kinase, leads to a rearrangement of the catalytic site and exposes Thr-160 of CDK2 for phosphorylation and subsequent activation.

Gene Ontology: regulation of meiotic cell cycle (GO:0051445); cyclin A2-CDK2 complex (GO:0097124); cyclin-dependent protein serine/threonine kinase activity (GO:0004693)